# PANX1
Organism: Homo sapiens
Protein name: Pannexin-1

Ligands in cell-cell communication lists:
1. Adenosine triphosphate: listed by MetaLinksDB; metabolite inhibition; score 988; metabolite activation
2. Probenecid: listed by MetaLinksDB; metabolite inhibition; score 971